Curated chemical-gene interactions, Comparative Toxicogenomics Database
Organism: Mus musculus

The compound results in increased expression of mRNA:
- Aadat, Anxa2, Azin1, Ccng1, Clu, Ddit3, Dnaja2, Egf, Ephx1, Fabp4, Fga, Ftl1, Hint1, Hsd17b4, Hsd3b4, Hsp90ab1, Hspa1a, Idh3b, Nqo1, Oat, Odc1, Pcna, Pgam2, Prdx1, Prdx3, Ptpmt1, Saa3, Serpinc1, Slc25a26, Sod1, Spp1, Timp2, Timp3, Tubb5, Ubc, Vim (PMID 22016648)
- Acaa1b, Acot1, Acot3, Acox1, Aldh1a7, Cyp2a21-ps, Cyp2a5, Cyp2b10, Cyp2c29, Cyp2c38, Cyp2c39, Cyp2c50, Cyp2c54, Cyp2c55, G0s2, Gsta1, Gsta2, Gstm2, Gstm3, Gstt2, Pparg, Rgs16 (PMID 31830553)

The compound results in decreased expression of mRNA:
- Aldh1a1, Apoa4, C6, Egfr, Egr1, Fmc1, Gpx3, Hsd3b5, Irs2, Lsm10, Rnf186, Serpina4-ps1, Sik1, Slc22a7, Slc25a24, Slc30a1, Socs2, Sod3 (PMID 31830553)
- Icam1 (PMID 20823682)
- Thra (PMID 17641275)

The compound results in decreased activity of protein:
- Cat (PMID 28421826)
- Slc7a11 (PMID 19015640)

The compound results in increased expression of protein:
- Cyp2c55, Gpt (PMID 31830553)

The compound results in decreased expression of protein:
- Egfr (PMID 31830553)
- Nfkbia (PMID 20823682)

The compound results in increased activity of protein:
- Ldhc (PMID 28421826)

The compound affects the expression of mRNA:
- Rbp4 (PMID 22016648)

The compound results in decreased expression of mRNA alternative form:
- Thra (PMID 17641275)

The compound results in increased secretion of protein:
- Tshb (PMID 12587019)

Interactions in context:
- the compound inhibits the reaction [Dextran Sulfate results in increased expression of CASP1 protein] (PMID 36577154)
- the compound inhibits the reaction [Dextran Sulfate results in increased activity of CASP3 protein] (PMID 28421826)
- the compound inhibits the reaction [Dextran Sulfate results in decreased activity of CAT protein] (PMID 28421826)
- 4-(4-fluorophenyl)-2-(4-hydroxyphenyl)-5-(4-pyridyl)imidazole inhibits the reaction [[the compound results in decreased activity of SLC7A11 protein] which results in increased expression of CAV1 mRNA] (PMID 19015640)
- [the compound results in decreased activity of SLC7A11 protein] which results in increased expression of CAV1 mRNA (PMID 19015640)
- [[the compound results in decreased activity of SLC7A11 protein] which results in decreased localization of and results in decreased activity of CTNNB1 protein] which results in decreased expression of CCND1 mRNA (PMID 19015640)
- 4-(4-fluorophenyl)-2-(4-hydroxyphenyl)-5-(4-pyridyl)imidazole inhibits the reaction [[the compound results in decreased activity of SLC7A11 protein] which results in increased expression of CDH1 mRNA] (PMID 19015640)
- [the compound results in decreased activity of SLC7A11 protein] which results in increased expression of CDH1 mRNA (PMID 19015640)
- [the compound results in decreased activity of SLC7A11 protein] which results in decreased localization of and results in decreased activity of CTNNB1 protein (PMID 19015640)
- the compound inhibits the reaction [Dextran Sulfate results in increased expression of CXCL8 protein] (PMID 32272095)
- the compound inhibits the reaction [Dextran Sulfate results in decreased expression of FSHB protein] (PMID 28421826)
- the compound inhibits the reaction [RELA protein binds to ICAM1 promoter] (PMID 20823682)
- the compound inhibits the reaction [Dextran Sulfate results in increased expression of IFNG protein] (PMID 25231984, 32272095)
- the compound inhibits the reaction [[Lipopolysaccharides co-treated with IFNG protein] results in increased abundance of Nitric Oxide] (PMID 11529938)
- the compound inhibits the reaction [[Lipopolysaccharides co-treated with IFNG protein] results in increased expression of IL12B protein] (PMID 11529938)
- the compound inhibits the reaction [[Lipopolysaccharides co-treated with IFNG protein] results in increased expression of [IL12B protein binds to IL12A protein]] (PMID 11529938)
- the compound inhibits the reaction [[Lipopolysaccharides co-treated with IFNG protein] results in increased expression of NOS2 protein] (PMID 11529938)
- the compound inhibits the reaction [Dextran Sulfate results in decreased expression of IL10 protein] (PMID 25231984)
- the compound inhibits the reaction [Dextran Sulfate results in increased expression of IL18 protein] (PMID 36577154, 38764152)
- IL1B protein inhibits the reaction [[the compound co-treated with pyrazolanthrone] results in decreased expression of THRA mRNA] (PMID 17641275)
- the compound inhibits the reaction [Dextran Sulfate results in increased expression of IL1B protein] (PMID 25231984, 28421826, 32272095)
- the compound inhibits the reaction [Dextran Sulfate results in increased secretion of IL1B protein] (PMID 30972795)
- the compound inhibits the reaction [Trinitrobenzenesulfonic Acid results in increased expression of IL1B mRNA] (PMID 25576893)
- the compound inhibits the reaction [Trinitrobenzenesulfonic Acid results in increased expression of IL1B protein] (PMID 19956958)
- the compound promotes the reaction [IL1B protein results in decreased expression of THRA mRNA] (PMID 17641275)
- the compound promotes the reaction [IL1B protein results in decreased expression of THRA mRNA alternative form] (PMID 17641275)
- the compound inhibits the reaction [Dextran Sulfate results in decreased expression of IL2 protein] (PMID 32272095)
- the compound inhibits the reaction [Dextran Sulfate results in increased expression of IL2 protein] (PMID 35362542)
- the compound inhibits the reaction [Acetic Acid results in increased expression of and results in increased secretion of IL6 protein] (PMID 26102009)
- the compound inhibits the reaction [Dextran Sulfate results in increased expression of IL6 protein] (PMID 25231984, 32272095)
- the compound inhibits the reaction [Dextran Sulfate results in increased secretion of IL6 protein] (PMID 30972795)
- the compound inhibits the reaction [Trinitrobenzenesulfonic Acid results in increased expression of IL6 mRNA] (PMID 25576893)
- the compound inhibits the reaction [Trinitrobenzenesulfonic Acid results in increased expression of IL6 protein] (PMID 19956958)
- the compound inhibits the reaction [Dextran Sulfate results in increased phosphorylation of JAK2 protein] (PMID 32272095)
- the compound inhibits the reaction [Dextran Sulfate results in increased activity of LDHC protein] (PMID 28421826)
- the compound inhibits the reaction [Dextran Sulfate results in decreased expression of LHB protein] (PMID 28421826)
- the compound inhibits the reaction [Dextran Sulfate results in increased phosphorylation of MAPK1 protein] (PMID 38764152)
- the compound inhibits the reaction [Dextran Sulfate results in increased phosphorylation of MAPK3 protein] (PMID 38764152)
- the compound inhibits the reaction [Dextran Sulfate results in increased expression of MMP9 protein] (PMID 30972795)
- the compound inhibits the reaction [Acetic Acid results in increased expression of MPO protein] (PMID 26102009)
- the compound inhibits the reaction [Dextran Sulfate results in increased activity of MPO protein] (PMID 25231984, 28421826, 30972795)
- the compound inhibits the reaction [Trinitrobenzenesulfonic Acid results in increased activity of MPO protein] (PMID 25576893)
- the compound inhibits the reaction [Dextran Sulfate results in increased expression of MYD88 protein] (PMID 35362542)
- the compound inhibits the reaction [Dextran Sulfate results in increased phosphorylation of NFKB1 protein] (PMID 38764152)
- the compound inhibits the reaction [Dextran Sulfate results in increased phosphorylation of NFKBIA protein] (PMID 32272095, 35362542)
- the compound inhibits the reaction [Lipopolysaccharides results in increased phosphorylation of NFKBIA protein] (PMID 16934226)
- the compound inhibits the reaction [Dextran Sulfate results in increased expression of NLRP3 protein] (PMID 36577154)
- the compound inhibits the reaction [Dextran Sulfate results in increased expression of NOS2 protein] (PMID 30972795)
- the compound inhibits the reaction [Lipopolysaccharides results in increased expression of NOS2 mRNA] (PMID 20712904)
- the compound inhibits the reaction [Lipopolysaccharides results in increased expression of NOS2 protein] (PMID 16934226)
- the compound inhibits the reaction [Dextran Sulfate results in increased expression of PTGS2 protein] (PMID 30972795)
- the compound inhibits the reaction [Trinitrobenzenesulfonic Acid results in increased expression of PTGS2 protein] (PMID 19956958, 25576893)
- the compound inhibits the reaction [Acetic Acid results in increased expression of RELA protein] (PMID 26102009)
- the compound inhibits the reaction [Dextran Sulfate results in increased expression of RELA protein] (PMID 30972795)
- the compound inhibits the reaction [Dextran Sulfate results in increased phosphorylation of RELA protein] (PMID 32272095, 35362542, 38764152)
- the compound inhibits the reaction [Trinitrobenzenesulfonic Acid results in increased phosphorylation of RELA protein] (PMID 19956958)
- the compound inhibits the reaction [Dextran Sulfate results in increased expression of S100A9 protein] (PMID 35362542)
- the compound inhibits the reaction [[SLC3A2 protein co-treated with SLC7A11 protein] results in increased uptake of Cystine] (PMID 19576933)
- [the compound results in decreased activity of SLC7A11 protein] which results in decreased abundance of Glutathione (PMID 19015640)
- [[the compound results in decreased activity of SLC7A11 protein] which results in decreased abundance of Glutathione] which results in increased abundance of Reactive Oxygen Species (PMID 19015640)
- the compound inhibits the reaction [Dextran Sulfate results in increased phosphorylation of STAT3 protein] (PMID 32272095)
- [the compound co-treated with pyrazolanthrone] results in decreased expression of THRA mRNA (PMID 17641275)
- the compound inhibits the reaction [Lipopolysaccharides results in increased expression of TLR2 mRNA] (PMID 12888452)
- the compound inhibits the reaction [Dextran Sulfate results in increased expression of TLR4 protein] (PMID 32272095, 35362542)
- the compound inhibits the reaction [Trinitrobenzenesulfonic Acid results in increased expression of TLR4 protein] (PMID 19956958)
- the compound inhibits the reaction [Acetic Acid results in increased expression of and results in increased secretion of TNF protein] (PMID 26102009)
- the compound inhibits the reaction [Dextran Sulfate results in increased expression of TNF protein] (PMID 25231984, 28421826, 32272095)
- the compound inhibits the reaction [Dextran Sulfate results in increased secretion of TNF protein] (PMID 30972795)
- the compound inhibits the reaction [Lipopolysaccharides results in increased expression of TNF mRNA] (PMID 20712904)
- the compound inhibits the reaction [Trinitrobenzenesulfonic Acid results in increased expression of TNF mRNA] (PMID 25576893)
- the compound inhibits the reaction [Trinitrobenzenesulfonic Acid results in increased expression of TNF protein] (PMID 19956958)
- the compound inhibits the reaction [Dextran Sulfate results in increased expression of TRAF6 protein] (PMID 32272095)

Effects on cell and tissue processes:
- the compound inhibits the reaction [Dextran Sulfate results in decreased acid phosphatase activity], in Testis (PMID 28421826)
- the compound inhibits the reaction [Dextran Sulfate results in increased activation of protein kinase B activity], in Colon (PMID 32272095)
- the compound inhibits the reaction [Dextran Sulfate results in decreased alkaline phosphatase activity], in Testis (PMID 28421826)
- the compound results in decreased alkaline phosphatase activity, in Testis (PMID 28421826)
- Acetylcysteine inhibits the reaction [the compound results in increased apoptotic process], in Macrophages, Cell Line (PMID 12377949)
- CAT protein inhibits the reaction [the compound results in increased apoptotic process], in Macrophages, Cell Line (PMID 12377949)
- Cyclosporine inhibits the reaction [the compound results in increased apoptotic process], in Macrophages, Cell Line (PMID 12377949)
- the compound results in increased apoptotic process, in Macrophages, Cell Line (PMID 12377949)
- the compound results in decreased cystine:glutamate antiporter activity, in Cerebral Cortex, Astrocytes (PMID 28470569)
- the compound results in decreased cystine:glutamate antiporter activity, in Cerebral Cortex, Neurons (PMID 28470569)
- the compound affects glutathione metabolic process, in Testis (PMID 28421826)
- [the compound affects glutathione metabolic process] which results in decreased abundance of Glutathione, in Testis (PMID 28421826)
- the compound inhibits the reaction [Acetic Acid affects glutathione metabolic process], in Colon (PMID 26102009)
- the compound inhibits the reaction [[Acetic Acid affects glutathione metabolic process] which results in decreased abundance of Glutathione], in Colon (PMID 26102009)
- the compound inhibits the reaction [[Dextran Sulfate affects glutathione metabolic process] which results in decreased abundance of Glutathione], in Testis (PMID 28421826)
- the compound inhibits the reaction [[Dextran Sulfate affects glutathione metabolic process] which results in decreased abundance of Glutathione], in Colon (PMID 38764152)
- the compound inhibits the reaction [Dextran Sulfate results in decreased glutathione peroxidase activity], in Testis (PMID 28421826)
- the compound results in decreased glutathione peroxidase activity, in Testis (PMID 28421826)
- the compound results in decreased histamine secretion mediated by immunoglobulin, in Mast Cells (PMID 2579829)
- the compound affects hydrogen peroxide metabolic process, in Testis (PMID 28421826)
- [the compound affects hydrogen peroxide metabolic process] which results in increased abundance of Hydrogen Peroxide, in Testis (PMID 28421826)
- the compound inhibits the reaction [[Dextran Sulfate affects hydrogen peroxide metabolic process] which results in increased abundance of Hydrogen Peroxide], in Testis (PMID 28421826)
- the compound inhibits the reaction [[Dextran Sulfate results in increased positive regulation of protein serine/threonine kinase activity] which results in increased IkappaB kinase activity], in Colon (PMID 32272095)
- the compound inhibits the reaction [Dextran Sulfate results in decreased intestinal epithelial structure maintenance], in Colon, Intestinal Mucosa (PMID 32272095)
- the compound inhibits the reaction [Dextran Sulfate results in increased leukocyte chemotaxis involved in inflammatory response], in Colon, Intestinal Mucosa (PMID 32272095)
- the compound results in increased leukocyte degranulation, in Mast Cells (PMID 2579829)
- the compound inhibits the reaction [Dextran Sulfate results in increased leukocyte migration involved in inflammatory response], in Colon (PMID 35362542)
- the compound affects lipid catabolic process, in Testis (PMID 28421826)
- [the compound affects lipid catabolic process] which results in increased abundance of Malondialdehyde, in Testis (PMID 28421826)
- the compound inhibits the reaction [[Dextran Sulfate affects lipid catabolic process] which results in increased abundance of Malondialdehyde], in Testis (PMID 28421826)
- the compound inhibits the reaction [Acetic Acid results in increased lipid oxidation], in Colon (PMID 26102009)
- the compound inhibits the reaction [[Acetic Acid results in increased lipid oxidation] which results in increased abundance of Malondialdehyde], in Colon (PMID 26102009)
- the compound inhibits the reaction [[Dextran Sulfate results in increased lipid oxidation] which results in increased abundance of Malondialdehyde], in Colon (PMID 38764152)
- the compound inhibits the reaction [[Lipopolysaccharides co-treated with IFNG protein] results in increased macrophage activation], in Macrophages, Cell Line (PMID 11529938)
- the compound inhibits the reaction [Dextran Sulfate results in increased necrotic cell death], in Colon (PMID 38764152)
- the compound results in increased negative regulation of amine transport, in Cerebral Cortex, Astrocytes (PMID 28470569)
- the compound results in increased negative regulation of amine transport, in Cerebral Cortex, Neurons (PMID 28470569)
- [the compound results in increased negative regulation of amine transport] which results in decreased import of beta-N-methylamino-L-alanine, in Cerebral Cortex, Astrocytes (PMID 28470569)
- [the compound results in increased negative regulation of amine transport] which results in decreased import of beta-N-methylamino-L-alanine, in Cerebral Cortex, Neurons (PMID 28470569)
- the compound inhibits the reaction [Dextran Sulfate results in increased negative regulation of multicellular organism growth], in Body Regions (PMID 32272095)
- the compound inhibits the reaction [Dextran Sulfate results in increased negative regulation of organ growth], in Colon (PMID 32272095)
- the compound inhibits the reaction [Dextran Sulfate results in increased negative regulation of superoxide dismutase activity], in Colon (PMID 32272095)
- the compound inhibits the reaction [Dextran Sulfate results in increased negative regulation of superoxide dismutase activity], in Serum (PMID 32272095)
- the compound inhibits the reaction [Trinitrobenzenesulfonic Acid results in increased neutrophil migration], in Colon (PMID 25576893)
- the compound inhibits the reaction [[Dextran Sulfate affects nitric oxide metabolic process] which results in increased abundance of Nitric Oxide], in Testis (PMID 28421826)
- the compound inhibits the reaction [[Dextran Sulfate affects nitric oxide metabolic process] which results in increased abundance of Nitrites], in Colon (PMID 38764152)
- the compound inhibits the reaction [Dextran Sulfate results in increased positive regulation of lymphocyte chemotaxis], in Colon, Intestinal Mucosa (PMID 32272095)
- the compound inhibits the reaction [Dextran Sulfate results in increased positive regulation of monocyte extravasation], in Colon, Intestinal Mucosa (PMID 32272095)
- the compound inhibits the reaction [Dextran Sulfate results in increased positive regulation of monocyte extravasation], in Kidney (PMID 32272095)
- the compound results in decreased positive regulation of multicellular organism growth (PMID 12587019)
- the compound inhibits the reaction [Dextran Sulfate results in increased positive regulation of neutrophil extravasation], in Colon, Intestinal Mucosa (PMID 32272095)
- the compound inhibits the reaction [Dextran Sulfate results in increased positive regulation of neutrophil extravasation], in Kidney (PMID 32272095)
- the compound inhibits the reaction [Dextran Sulfate results in increased positive regulation of organ growth], in Spleen (PMID 32272095)
- the compound inhibits the reaction [Dextran Sulfate results in increased positive regulation of protein localization to nucleus], in Colon (PMID 32272095)
- the compound inhibits the reaction [[Dextran Sulfate results in increased positive regulation of protein localization to nucleus] which affects the localization of RELA protein], in Colon (PMID 32272095)
- the compound inhibits the reaction [Dextran Sulfate results in increased positive regulation of protein serine/threonine kinase activity], in Colon (PMID 32272095)
- the compound inhibits the reaction [Dextran Sulfate results in increased positive regulation of reactive oxygen species biosynthetic process], in Colon (PMID 32272095)
- the compound inhibits the reaction [Dextran Sulfate results in increased positive regulation of reactive oxygen species biosynthetic process], in Serum (PMID 32272095)
- the compound inhibits the reaction [Acetic Acid results in decreased positive regulation of superoxide dismutase activity], in Colon (PMID 26102009)
- the compound results in decreased positive regulation of thyroid hormone generation, in Serum (PMID 12587019)
- [the compound results in decreased positive regulation of thyroid hormone generation] which results in decreased secretion of Thyroxine, in Serum (PMID 12587019)
- Bongkrekic Acid inhibits the reaction [the compound results in increased response to oxidative stress], in Macrophages, Cell Line (PMID 12377949)
- CAT protein inhibits the reaction [the compound results in increased response to oxidative stress], in Macrophages, Cell Line (PMID 12377949)
- Cyclosporine inhibits the reaction [the compound results in increased response to oxidative stress], in Macrophages, Cell Line (PMID 12377949)
- the compound results in increased response to oxidative stress, in Macrophages, Cell Line (PMID 12377949)
- the compound inhibits the reaction [Dextran Sulfate results in decreased spermatogenesis], in Epididymis (PMID 28421826)
- the compound results in decreased spermatogenesis, in Epididymis (PMID 28421826)
- the compound inhibits the reaction [Dextran Sulfate results in decreased sperm motility], in Epididymis (PMID 28421826)
- the compound results in decreased sperm motility, in Epididymis (PMID 28421826)
- the compound affects the reaction [Dextran Sulfate results in decreased superoxide dismutase activity], in Testis (PMID 28421826)
- the compound inhibits the reaction [Dextran Sulfate results in decreased superoxide dismutase activity], in Colon (PMID 38764152)
- the compound results in decreased superoxide dismutase activity, in Testis (PMID 28421826)
- the compound inhibits the reaction [[Dextran Sulfate affects testosterone biosynthetic process] which results in decreased abundance of Testosterone], in Plasma (PMID 28421826)

Compound: Sulfasalazine (MeSH D012460)
